# The λ Holin S (λ Holin) Family (TC 1.E.2)

Transporter Classification Database family. Class 1: Channels/Pores; subclass 1.E: Holins. Superfamily: Holin Holin III Superfamily.

Lambda holin S has 3 TMS with the N-terminus in the periplasm and the C-terminus in the cytoplasm. It is the prototype for class I holins. Its 107 codon sequence encodes two proteins with opposing functions, the holin, S105, and the holin inhibitor, S107, synthesized as a result of a distinct translational initiation event. It's first TMS (TMS1) is required for holin function but not for antiholin function (White et al. 2010).

The latter protein is a 2-amino acid extension of the former protein due to a different translational initiation start site (M1-K2-M3 vs. M3). The cationic amino acid at position 2 is largely responsible for the inhibiting effect of S107. The ratio of S105 to S107 influences the timing of phage lambda-induced cell lysis. The highly hydrophilic C-terminal domains of holins (e.g., lambda S105) have been shown to be localized cytoplasmically and serve as regulatory domains. Like the N-terminal 2 amino acid extension in S107, they influence the timing of lysis by a charge dependent mechanism (Gründling et al. 2000).

Expression of holin S at a precisely scheduled time after phage infection terminates respiration and allows release of a muralytic enzyme, endolysin, that hydrolyzes the cell wall. Point mutations in the S gene that prevent lethality alter TMSs 1 and 2 and the connecting loop. TMS 2 is particularly important for function. A three-step mechanism (monomer → dimer → oligomeric pore) has been proposed for assembly of the pore. S105 (holin) and S107 (inhibitor) form an abortive dimer. Only when S105 production exceeds that of S107 (which occurs at a specific developmental time), do functional holes appear in the bacterial cell membrane (Graschopf and Bläsi 1999).

Holins control the length of the infection cycle of tailed phages (the Caudovirales) by oligomerizing to form lethal holes in the cytoplasmic membrane at a time dictated by their primary structures. Savva et al. (2008) used electron microscopy and single-particle analysis to characterize structures formed by the bacteriophage lambda holin (S105) in vitro. In non-ionic or mild zwitterionic detergents, purified S105, but not the lysis-defective variant S105A52V, formed rings of at least two size classes, the most common having inner and outer diameters of 8.5 and 23 nm respectively, and containing approximately 72 S105 monomers. The height of these rings, 4 nm, closely matches the thickness of the lipid bilayer. The central channel is of unprecedented size for channels formed by integral membrane proteins, consistent with the non-specific nature of holin-mediated membrane permeabilization. S105, present in detergent-solubilized rings and in inverted membrane vesicles, showed similar sensitivities to proteolysis and cysteine-specific modification, suggesting that the rings are representative of the lethal holes formed by S105 to terminate the infection cycle and initiate lysis (Savva et al., 2008).

A homologue of λ holin S from the lysogenic Xenorhabdus nematophila, hol-1 (TC #1.E.2.1.4), has been shown to be a functional holin. When cloned into wild-type E. coli, it causes hemolysis due to the release of the SheA hemolysin (Brillard et al., 2003). Another holin (phage H-19B holin) is encoded by a gene associated with the Shiga-like toxin I gene of E. coli (Neely and Friedman, 1998). Thus, it appears that holins can export various toxins as well as autolysins.

The holes caused by S105 have an average diameter of 340 nm, and some exceeding 1 microm. Most cells exhibit only one irregular hole, randomly positioned in the membrane, irrespective of its size (Dewey et al., 2010). During λ infection, S105 accumulates harmlessly in the membrane until it forms a single irregular hole, releasing the endolysin from the cytoplasm, resulting in lysis within seconds. Using a functional S105-GFP fusion, it was demonstrated that the protein accumulates uniformly in the membrane, and then within 1 minute, it fomrs aggregates at the time of lethality. Thus, like bacteriorhodopsin, the protein accumulates until it reaches a critical concentration for nucleation (White et al. 2011).